Organism: Homo sapiens

Regulation collected from pathway and interaction resources:
E2F4 (Transcription factor E2F4) regulates transcription of [this gene product] [HTRIdb; PMID 17531812]

Intercellular roles and location: intracellular

Target: ZNF628
Identifier: Q5EBL2
Protein name: Zinc finger protein 628